ETV4 (ETS variant transcription factor 4)
Homo sapiens, OmniPath curated transcription factor targets

Targets, with the resources that list them (23):
- AGTR1 (angiotensin II receptor type 1): CollecTRI, DoRothEA, DoRothEA-A, HTRI, HTRIdb, RegNetwork, TRED, TRRUST; PMID 8206588
- BDKRB1 (bradykinin receptor B1): CollecTRI, DoRothEA, RegNetwork, TRED, TRRUST; PMID 10842322
- CCND2 (cyclin D2): CollecTRI, DoRothEA, ExTRI, NTNU.Curated, TRRUST; PMID 9339900
- CCND3 (cyclin D3): CollecTRI, DoRothEA, ExTRI, GEREDB, NTNU.Curated, TRRUST; PMID 17467662
- EGLN1 (egl-9 family hypoxia inducible factor 1): CollecTRI, DoRothEA, ExTRI, NTNU.Curated, TRRUST; PMID 22075993
- ERBB2 (erb-b2 receptor tyrosine kinase 2): CollecTRI, DoRothEA, ExTRI, GEREDB, JASPAR, NTNU.Curated, ReMap, RegNetwork, TRED, TRRUST; PMID 10655108, 11175365, 11774202, 15235125, 15461591, 16406575, 16632435, 16786139 and 3 more
- ETS1 (ETS proto-oncogene 1, transcription factor): CollecTRI, DoRothEA, ExTRI, FANTOM4, NTNU.Curated, RegNetwork, TRED, TRRUST; PMID 8247540
- GALT (galactose-1-phosphate uridylyltransferase): CollecTRI, DoRothEA, HTRI, HTRIdb; PMID 15611127
- GBA1 (glucosylceramidase beta 1): CollecTRI, DoRothEA, GEREDB, TRRUST; PMID 9272862
- MMP1 (matrix metallopeptidase 1): ARACNe-GTEx, CollecTRI, DoRothEA, ExTRI, NTNU.Curated, TRRUST; PMID 14519134, 16707434, 9537651, 9794472
- MMP14 (matrix metallopeptidase 14): CollecTRI, DoRothEA, ExTRI, NTNU.Curated, TRRUST; PMID 15756447, 17475671, 18425363
- MMP2 (matrix metallopeptidase 2): CollecTRI, DoRothEA, ExTRI, NTNU.Curated, RegNetwork, TRED, TRRUST; PMID 10506168, 15317818, 17258390
- MMP7 (matrix metallopeptidase 7): CollecTRI, DoRothEA, ExTRI, NTNU.Curated, RegNetwork, TRED, TRRUST; PMID 11158322, 12851697, 15138601, 8294454
- MUC4 (mucin 4, cell surface associated): CollecTRI, DoRothEA, ExTRI, GEREDB, HOCOMOCO, NTNU.Curated, RegNetwork, TRED, TRRUST; PMID 12855694, 15461591
- PLAUR (plasminogen activator, urokinase receptor): CollecTRI, DoRothEA, ExTRI, NTNU.Curated, RegNetwork, TRED, TRRUST; PMID 11234878, 11238946
- PTGS2 (prostaglandin-endoperoxide synthase 2): CollecTRI, DoRothEA, ExTRI, GOA, NTNU.Curated, RegNetwork, TRED, TRRUST; PMID 11274170, 11901151, 21150337, 24983502
- SYN2 (synapsin II): CollecTRI, DoRothEA, ExTRI, GEREDB, NTNU.Curated, RegNetwork, TRED, TRRUST; PMID 19842069, 7592648
- TERT (telomerase reverse transcriptase): CollecTRI, DoRothEA, ExTRI, NTNU.Curated, TRRUST; PMID 14678994
- TGFBR2 (transforming growth factor beta receptor 2): CollecTRI, DoRothEA, ExTRI, GEREDB, NTNU.Curated, RegNetwork, TRED, TRRUST; PMID 14976186
- TIMP2 (TIMP metallopeptidase inhibitor 2): CollecTRI, DoRothEA, RegNetwork, TRED, TRRUST; PMID 8810321
- TNF (tumor necrosis factor): CollecTRI, DoRothEA, RegNetwork, TRED, TRRUST; PMID 7896795
- VEGFA (vascular endothelial growth factor A): CollecTRI, DoRothEA, ExTRI, HTRI, HTRIdb, NTNU.Curated, ReMap; PMID 19129951
- VIM (vimentin): CollecTRI, DoRothEA, ExTRI, NTNU.Curated, RegNetwork, SIGNOR, TRED, TRRUST; PMID 8895512, 9769935
